15 reactions in ModelSEED biochemistry, ordered through shared intermediates.

1. rxn00195 | L-threo-3-Methylaspartate carboxy-aminomethylmutase | L-threo-3-Methylaspartate <=> L-Glutamate | EC 5.4.99.1; dG'0 -1.4 +/- 0.0 kcal/mol (openTECR)
2. rxn00234 | (2S)-2-hydroxy-2-methylbutanedioate pyruvate-lyase (acetate-forming) | S-Citramalate <=> Pyruvate + Acetate | EC 4.1.3.22; dG'0 0.9 +/- 0.9 kcal/mol (openTECR)
3. rxn20651 | pyruvate oxidoreductase | CoA + Pyruvate + Oxidized-ferredoxins <=> CO2 + Acetyl-CoA + H+ + Reduced-ferredoxins | EC 1.2.7.1
4. rxn00178 | Acetyl-CoA:acetyl-CoA C-acetyltransferase | 2 Acetyl-CoA <=> CoA + Acetoacetyl-CoA | EC 2.3.1.9; dG'0 5.7 +/- 0.6 kcal/mol (openTECR)
5. rxn01451 | (S)-3-Hydroxybutanoyl-CoA:NAD+ oxidoreductase | NAD + (S)-3-Hydroxybutyryl-CoA <=> NADH + H+ + Acetoacetyl-CoA | EC 1.1.1.211, 1.1.1.35; dG'0 2.1 +/- 1.7 kcal/mol (openTECR)
6. rxn00871 | butanoyl-CoA:phosphate butanoyltransferase | Phosphate + Butyryl-CoA <=> CoA + Butanoylphosphate | EC 2.3.1.19; dG'0 5.0 +/- 0.5 kcal/mol (eQuilibrator)
7. rxn01236 | ATP:butanoate 1-phosphotransferase | ATP + Butyrate <=> ADP + Butanoylphosphate | EC 2.7.2.7
8. rxn02167 | (S)-3-Hydroxybutanoyl-CoA hydro-lyase | (S)-3-Hydroxybutyryl-CoA <=> H2O + Crotonyl-CoA | EC 4.2.1.-, 4.2.1.17, 4.2.1.55; dG'0 0.8 +/- 0.3 kcal/mol (openTECR)
9. rxn02622 | (S)-2-Methylmalate hydro-lyase | S-Citramalate <=> H2O + Mesaconate | EC 4.2.1.34; dG'0 1.0 +/- 0.0 kcal/mol (openTECR)
10. rxn02625 | L-threo-3-Methylaspartate ammonia-lyase | L-threo-3-Methylaspartate <=> NH3 + Mesaconate | EC 4.3.1.2; dG'0 0.8 +/- 0.1 kcal/mol (openTECR)
11. rxn19247 | short-chain acyl-coenzyme A dehydrogenase | Butyryl-CoA + ETF-Oxidized <=> Crotonyl-CoA + ETF-Reduced | EC 1.3.8.1
12. rxn19908 | bidirectional hydrogenase | H2 + Oxidized-ferredoxins <=> 2 H+ + Reduced-ferredoxins | EC 1.12.7.2
13. rxn43338 | unnamed reaction | CoA => 2 Acetyl-CoA
14. rxn45849 | unnamed reaction | H2 + 2 Oxidized-ferredoxins <=> 2 H+ + 2 Reduced-ferredoxins | EC 1.12.7.2
15. rxn45876 | unnamed reaction | CoA + Pyruvate + 2 Oxidized-ferredoxins <=> CO2 + Acetyl-CoA + H+ + 2 Reduced-ferredoxins

The MetaCyc pathway above is L-glutamate degradation VII (to butanoate).
Classes: Fermentation to Butanoate; L-glutamate Degradation; Fermentation to Short-Chain Fatty Acids; ; Proteinogenic Amino Acid Degradation; Amino Acid Degradation; Generation of Precursor Metabolite and Energy; Degradation/Utilization/Assimilation
Contains: hydrogen production III; hydrogen production VIII; L-glutamate degradation VI (to pyruvate); pyruvate fermentation to butanoate